MNXR184247: reaction in the MetaNetX namespace

Reaction: Salicyl-NRPS (MNXM1091378) + AMP (MNXM728294) = ACP (MNXM740696) + 2-hydroxybenzoyl-5'-AMP (MNXM7760)
Not balanced or not checked.
Compounds:
- Salicyl-NRPS (MNXM1091378; seedM:cpd36295), C21H30N3O10PS*2, charge 0, SMILES [*][NH2+][C@@H](COP(=O)([O-])OCC(C)(C)[C@@H](O)C(=O)NCCC(=O)NCCSC(=O)C1=CC=CC=C1O)C([*])=O
- AMP (MNXM728294; chebi:456215), C10H12N5O7P, charge -2, SMILES NC1=NC=NC2=C1N=CN2[C@@H]1O[C@H](COP(=O)([O-])[O-])[C@@H](O)[C@H]1O
- ACP (MNXM740696; seedM:cpd11493)
- 2-hydroxybenzoyl-5'-AMP (MNXM7760; chebi:86458), C17H17N5O9P, charge -1, SMILES NC1=NC=NC2=C1N=CN2[C@@H]1O[C@H](COP(=O)([O-])OC(=O)C2=C(O)C=CC=C2)[C@@H](O)[C@H]1O

The same reaction in each source database:
- ModelSEED rxn41784: ACP + salicylate-adenylate = AMP + H+ + Salicyl-NRPS
